Ayapin (cpd18059) in ModelSEED biochemistry

formula C10H6O4, charge 0; SMILES O=c1ccc2cc3c(cc2o1)OCO3; InChIKey MLQTZXHZYMNZJE-UHFFFAOYSA-N

Synonyms: 6,7-(methylenedioxy)coumarin

KEGG C18078

Formed in:
- Scopoletin => 2 H+ + Ayapin (rxn28474)
- Isoscopoletin => 2 H+ + Ayapin (rxn28475)